Data on one enzyme class from the literature (BRENDA) (part 1 of 2)

Natural substrates and products:
- benzyl alcohol + NADP+ <=> benzaldehyde + NADPH (enzyme participates in benzoate reduction); Nocardia asteroides, Nocardia asteroides JCM 3016 [Kato 1990]
- coniferyl alcohol + NADP+ -> coniferyl aldehyde + NADPH + H+; Saccharum officinarum [Alarcon 2019]

Substrates and products:
- broad substrate specificity towards both aromatic and to a lesser extent aliphatic aldehydes; Neurospora crassa [Gross 1969]
- low activity with aliphatic aldehydes; Solanum tuberosum [Davies 1973]
- no activity is detected for isoform SDR A5 with isobutyraldehyde, isovaleraldehyde, 2-heptanone, 2-phenylacetaldehyde, 1-phenyl-1-butanone, 1-phenyl-1-pentanone, 1-phenyl-1-hexanone, 1-phenyl-2-propanone, 2-hydroxyacetophenone, 2'-hydroxyacetophenone, 1-phenylpropane-1,2-dione, benzophenone, (R)-(-)-benzoin, propanol, butanol, rac-2-propanol, 2-methylpropanol, 3-methylbutanol, rac-3-methyl-2-butanol, (S)-4-methyl-2-pentanol, (R)-4-methyl-2-pentanol, (R)-2-hexanol, (R)-2-octanol, rac-1-amino-2-propanol, rac-1-bromo-2-propanol, butan-2,3-diol, rac-decan-1,2-diol, 3-hydroxybutanoic acid, 2-hexyn-1-ol, (R)-1-phenylethanol, 2-phenylethanol, rac-benzoin, meso-hydrobenzoin, (S,S)-hydrobenzoin, and (R,R)-hydrobenzoin. No activity is detected for isoform SDR B3 with isobutyraldehyde, 2-hexanone, 2-heptanone, 2-octanone, ethyl acetoacetate, acetophenone, 1-phenyl-1-butanone, 1-phenyl-1-pentanone, 1-phenyl-1-hexanone, 1-phenyl-2-propanone, 2-hydroxyacetophenone, 2'-hydroxyacetophenone, 4-(4-hydroxyphenyl)-2-butanone, 1-phenylpropane-1,2-dione, benzophenone, rac-benzoin, (R)-benzoin, propanol, butanol, rac-2-propanol, 2-methylpropanol, 3-methylbutanol, (R)-4-methyl-2-pentanol, (R)-2-hexanol, rac-1-amino-2-propanol, rac-1-bromo-2-propanol, butan-2,3-diol, 3-hydroxybutanoic acid, 2-hexyn-1-ol, (R)-1-phenylethanol, 2-phenylethanol, rac-benzoin, meso-hydrobenzoin, (S,S)-hydrobenzoin, and (R,R)-hydrobenzoin; Cupriavidus necator, Cupriavidus necator H16 / ATCC 23440 / NCIB 10442 / S-10-1 [Magomedova 2016]
- no activity with NADH or NAD+; Yokenella sp. WZY002 [Ying 2014]
- substrate specificity, overview. PcAad1p is active on a broader spectrum of aryl-aldehyde substrates. PcAad1p can also act as an oxidase against several aliphatic and aromatic alcohols (at pH 10.3, with NADP+ as a cofactor); Phanerodontia chrysosporium [Yang 2018]
- substrate specificity, overview. ScAad14p exhibits its highest activity on aryl-aldehydes substituted at position 2. No activity with cinnamaldehyde; Saccharomyces cerevisiae, Saccharomyces cerevisiae BY4741, Saccharomyces cerevisiae ATCC 204508 [Yang 2018]
- substrate specificity, overview. ScAad4p is more active on aryl-aldehyde-bearing substituents at positions 3, 4, and 5, or even those bearing double and triple substitutions on the aromatic ring, while ScAad4p is inactive on aryl-aldehydes that have position 2 substitutions. No activity with 4-nitrobenzaldehyde; Saccharomyces cerevisiae, Saccharomyces cerevisiae BY4741, Saccharomyces cerevisiae ATCC 204508 [Yang 2018]
- the enzyme accepts both NAD+ and NADP+. However, purified enzyme shows strong preference for NADP+; Cupriavidus necator, Cupriavidus necator H16 / ATCC 23440 / NCIB 10442 / S-10-1 [Magomedova 2016]
- (E)-oct-2-enal + NADPH + H+ -> trans-2-octen-1-ol + NADP+; Yokenella sp. WZY002 [Ying 2014]
- (R)-1-phenylethanol + NAD+ -> 1-phenylacetaldehyde + NADH + H+; Ralstonia sp., Ralstonia sp. DSM Z 6428 [Lerchner 2013]
- (R)-2-octanol + NADPH + H+ -> ?; Cupriavidus necator, Cupriavidus necator H16 / ATCC 23440 / NCIB 10442 / S-10-1 [Magomedova 2016]
- (S)-1-phenylethanol + NADP+ -> 1-phenylacetaldehyde + NADPH + H+; Ralstonia sp., Ralstonia sp. DSM Z 6428 [Lerchner 2013]
- (S)-2-octanol + NADPH + H+ -> ?; Cupriavidus necator, Cupriavidus necator H16 / ATCC 23440 / NCIB 10442 / S-10-1 [Magomedova 2016]
- 1-butanol + NADP+ -> butyraldehyde + NADPH + H+ (56% activity compared to crotyl alcohol); Yokenella sp. WZY002 [Ying 2014]
- 1-propanol + NADP+ -> propionaldehyde + NADPH + H+ (17.4% activity compared to crotyl alcohol); Yokenella sp. WZY002 [Ying 2014]
- 2,4-dimethoxybenzyl alcohol + NADP+ -> 2,4-dimethoxybenzyl aldehyde + NADPH + H+; Taiwanofungus camphoratus [Ken 2014]
- 2-fluorobenzaldehyde + NADPH <=> 2-fluorobenzyl alcohol + NADP+ (relative activity: 27% (reference substrate: 3,4-dimethoxybenzaldehyde)); Phanerodontia chrysosporium [Yang 2012]
- 2-hydroxyacetophenone + NADPH + H+ -> (S)-1,2-phenylethanediol + NADP+; Yokenella sp. WZY002 [Ying 2014]
- 2-methoxybenzaldehyde + NADPH <=> 2-methoxybenzyl alcohol + NADP+ (relative activity: 58% (reference substrate: 3,4-dimethoxybenzaldehyde)); Phanerodontia chrysosporium [Yang 2012]
- 2-methyl-propanol + NADPH + H+ -> ?; Cupriavidus necator, Cupriavidus necator H16 / ATCC 23440 / NCIB 10442 / S-10-1 [Magomedova 2016]
- 2-nitrobenzaldehyde + NADPH + H+ <=> 2-nitrobenzyl alcohol + NADP+; Solanum tuberosum [Davies 1973]
- 2-nitrobenzaldehyde + NADPH <=> 2-nitrobenzyl alcohol + NADP+ (relative activity: 57% (reference substrate: 3,4-dimethoxybenzaldehyde)); Phanerodontia chrysosporium [Yang 2012]
- 3,4,5-trimethoxybenzaldehyde + NADPH -> 3,4,5-trimethoxybenzyl alcohol + NADP+; Phanerodontia chrysosporium [Muheim 1991]
- 3,4-dihydroxybenzaldehyde + NADPH -> 3,4-dihydroxybenzyl alcohol + NADP+; Phanerodontia chrysosporium [Muheim 1991]
- 3,4-dimethoxybenzaldehyde + NADH <=> 3,4-dimethoxybenzyl alcohol + NAD+; Phanerodontia chrysosporium [Yang 2012]
- 3,4-dimethoxybenzaldehyde + NADPH + H+ <=> 3,4-dimethoxybenzol + NADP+; Phanerodontia chrysosporium, Saccharomyces cerevisiae, Saccharomyces cerevisiae BY4741, Saccharomyces cerevisiae ATCC 204508 [Yang 2018]
- 3,4-dimethoxybenzaldehyde + NADPH -> 3,4-dimethoxybenzyl alcohol + NADP+; Phanerodontia chrysosporium [Muheim 1991]
- 3,4-dimethoxybenzaldehyde + NADPH <=> 3,4-dimethoxybenzyl alcohol + NADP+ (relative activity: 100% (reference substrate: 3,4-dimethoxybenzaldehyde)); Phanerodontia chrysosporium [Yang 2012]
- 3,4-dimethoxybenzyl alcohol + NADP+ -> ?; Taiwanofungus camphoratus [Ken 2014]
- 3,4-dimethoxybenzyl alcohol + NADP+ <=> veratraldehyde + NADPH + H+; Taiwanofungus camphoratus [Ken 2014]
- 3,5-dimethoxybenzaldehyde + NADPH -> 3,5-dimethoxybenzyl alcohol + NADP+; Phanerodontia chrysosporium [Muheim 1991]
- 3,5-dimethoxybenzaldehyde + NADPH <=> 3,5-dimethoxybenzyl alcohol + NADP+ (relative activity: 110% (reference substrate: 3,4-dimethoxybenzaldehyde)); Phanerodontia chrysosporium [Yang 2012]
- 3-chlorobenzaldehyde + NADPH <=> 3-chlorobenzyl alcohol + NADP+ (relative activity: 73% (reference substrate: 3,4-dimethoxybenzaldehyde)); Phanerodontia chrysosporium [Yang 2012]
- 3-fluorobenzaldehyde + NADPH <=> 3-fluorobenzyl alcohol + NADP+ (relative activity: 69% (reference substrate: 3,4-dimethoxybenzaldehyde)); Phanerodontia chrysosporium [Yang 2012]
- 3-hydroxy-4-methoxy-benzaldehyde + NADPH <=> 3-hydroxy-4-methoxy-benzyl alcohol + NADP+ (relative activity: 17% (reference substrate: 3,4-dimethoxybenzaldehyde)); Phanerodontia chrysosporium [Yang 2012]
- 3-hydroxy-4-methoxybenzaldehyde + NADPH + H+ -> 3-hydroxy-4-methoxybenzyl alcohol + NADP+; Phanerodontia chrysosporium [Muheim 1991]
- 3-methoxybenzaldehyde + NADPH <=> 3-methoxybenzyl alcohol + NADP+ (relative activity: 117% (reference substrate: 3,4-dimethoxybenzaldehyde)); Phanerodontia chrysosporium [Yang 2012]
- 3-methyl-butanol + NADPH + H+ -> ?; Cupriavidus necator [Magomedova 2016]
- 3-nitrobenzaldehyde + NADPH <=> 3-nitrobenzyl alcohol + NADP+ (relative activity: 25% (reference substrate: 3,4-dimethoxybenzaldehyde)); Phanerodontia chrysosporium [Yang 2012]
- 3-phenylpropionaldehyde + NADPH + H+ <=> 3-phenylpropionyl alcohol + NADP+; Solanum tuberosum [Davies 1973]
- 4-(hydroxymethyl)benzoic acid + NAD+ -> ? + NADH + H+; Taiwanofungus camphoratus [Ken 2014]
- 4-benzyloxy-3-methoxybenzaldehyde + NADPH + H+ -> 4-benzyloxy-3-methoxybenzyl alcohol + NADP+; Phanerodontia chrysosporium [Muheim 1991]
- 4-chlorobenzaldehyde + NADPH <=> 4-chlorobenzyl alcohol + NADP+ (relative activity: 61% (reference substrate: 3,4-dimethoxybenzaldehyde)); Phanerodontia chrysosporium [Yang 2012]
- 4-fluorobenzaldehyde + NADPH <=> 4-fluorobenzyl alcohol + NADP+ (relative activity: 29% (reference substrate: 3,4-dimethoxybenzaldehyde)); Phanerodontia chrysosporium [Yang 2012]
- 4-hydroxy-3-methoxy-benzaldehyde + NADPH <=> 4-hydroxy-3-methoxy-benzyl alcohol + NADP+ (relative activity: 19% (reference substrate: 3,4-dimethoxybenzaldehyde)); Phanerodontia chrysosporium [Yang 2012]
- 4-hydroxy-3-methoxybenzaldehyde + NADPH + H+ -> 4-hydroxy-3-methoxybenzyl alcohol + NADP+; Phanerodontia chrysosporium [Muheim 1991]
- 4-hydroxybenzaldehyde + NADPH + H+ -> 4-hydroxybenzyl alcohol + NADP+; Phanerodontia chrysosporium [Muheim 1991]
- 4-hydroxybenzaldehyde + NADPH <=> 4-hydroxybenzyl alcohol + NADP+ (relative activity: 34% (reference substrate: 3,4-dimethoxybenzaldehyde)); Phanerodontia chrysosporium [Yang 2012]
- 4-methoxybenzaldehyde + NADPH + H+ -> 4-methoxybenzyl alcohol + NADP+; Phanerodontia chrysosporium [Muheim 1991]
- 4-methoxybenzaldehyde + NADPH <=> 4-methoxybenzyl alcohol + NADP+ (relative activity: 110% (reference substrate: 3,4-dimethoxybenzaldehyde)); Phanerodontia chrysosporium [Yang 2012]
- 4-methoxybenzyl alcohol + NADP+ <=> 4-methoxybenzaldehyde + NADPH (i.e. anisic alcohol); Neurospora crassa, Pleurotus pulmonarius [Gross 1969, Gutierrez 1994]
- 4-nitrobenzaldehyde + NADPH + H+ <=> 4-nitrobenzyl alcohol + NADP+; Solanum tuberosum [Davies 1973]
- 4-nitrobenzaldehyde + NADPH + H+ <=> 4-nitrobenzylalcohol + NADP+; Saccharomyces cerevisiae, Saccharomyces cerevisiae BY4741, Saccharomyces cerevisiae ATCC 204508 [Yang 2018]
- 4-nitrobenzaldehyde + NADPH <=> 4-nitrobenzyl alcohol + NADP+ (relative activity: 31% (reference substrate: 3,4-dimethoxybenzaldehyde)); Phanerodontia chrysosporium [Yang 2012]
- 5-(hydroxymethyl)-2-furaldehyde + NADPH + H+ <=> (furan-2,5-diyl)dimethanol + NADP+ (relative activity: 36% (reference substrate: 3,4-dimethoxybenzaldehyde)); Phanerodontia chrysosporium [Yang 2012]
- acetaldehyde + NADPH + H+ <=> ethanol + NADP+; Neurospora crassa [Gross 1969]
- acetophenone + NADPH + H+ <=> ?; Yokenella sp. WZY002 [Ying 2014]
- alpha-ionone + NADPH + H+ <=> ?; Yokenella sp. WZY002 [Ying 2014]
- benzaldehyde + NADPH + H+ <=> benzyl alcohol + NADP+; Solanum tuberosum, Phanerodontia chrysosporium [Davies 1973, Yang 2018]
- benzaldehyde + NADPH + H+ <=> benzyl alcohol + NADP+ (highest reductive activity with benzaldehyde); Yokenella sp. WZY002 [Ying 2014]
- benzaldehyde + NADPH + H+ <=> benzyl alcohol + NADP+ (reduction of benzaldehyde at pH 6.0 is NADPH-dependent while NADH does not yield detectable activity under the same conditions); Taiwanofungus camphoratus [Ken 2014]
- benzaldehyde + NADPH -> benzyl alcohol + NADP+; Phanerodontia chrysosporium [Muheim 1991]
- benzaldehyde + NADPH <=> benzyl alcohol + NADP+ (relative activity: 42% (reference substrate: 3,4-dimethoxybenzaldehyde)); Phanerodontia chrysosporium [Yang 2012]
- benzil + NADPH + H+ -> benzoin + NADP+; Cupriavidus necator [Magomedova 2016]
- benzyl alcohol + NAD+ <=> benzaldehyde + NADPH + H+ (oxidation of benzyl alcohol at pH 9.6 is NAD+-dependent while NADP+ did not yield detectable activity under the same conditions); Taiwanofungus camphoratus [Ken 2014]
- benzyl alcohol + NADP+ -> benzaldehyde + NADPH + H+; Taiwanofungus camphoratus [Ken 2014]
- benzyl alcohol + NADP+ <=> benzaldehyde + NADPH; Neurospora crassa, Mycobacterium tuberculosis [Gross 1969, Sloane 1973]
- benzyl alcohol + NADP+ <=> benzaldehyde + NADPH + H+; Solanum tuberosum [Davies 1973]
- benzyl alcohol + NADP+ <=> benzaldehyde + NADPH + H+ (41.7% activity compared to crotyl alcohol); Yokenella sp. WZY002 [Ying 2014]
- butanol + NADPH + H+ -> ?; Cupriavidus necator [Magomedova 2016]
- cinnamaldehyde + NADPH + H+ <=> cinnamoyl alcohol + NADP+; Phanerodontia chrysosporium [Yang 2018]
- cinnamic alcohol + NADP+ <=> cinnamic aldehyde + NADPH; Solanum tuberosum, Neurospora crassa [Davies 1973, Gross 1969]
- coniferyl alcohol + NADP+ -> coniferylaldehyde + NADPH + H+; Picea abies [Mansell 1976]
- coniferyl alcohol + NADP+ <=> coniferylaldehyde + NADPH + H+; Brassica napus subsp. rapifera [Rhodes 1975]
- coniferyl alcohol + NADP+ <=> coniferylaldehyde + NADPH + H+ (i.e. 4-hydroxy-3-methoxycinnamic alcohol); Neurospora crassa [Gross 1969]
- coniferyl aldehyde + NADH + H+ <=> coniferyl alcohol + NAD+; Brassica napus subsp. rapifera [Rhodes 1975]
- crotonaldehyde + NADPH + H+ <=> crotonyl alcohol + NADP+; Yokenella sp. WZY002 [Ying 2014]
- crotonyl alcohol + NADP+ <=> crotonaldehyde + NADPH + H+ (highest oxidative activity with crotyl alcohol); Yokenella sp. WZY002 [Ying 2014]
- decanal + NADPH <=> decanol + NADP+ (relative activity: 2% (reference substrate: 3,4-dimethoxybenzaldehyde)); Phanerodontia chrysosporium [Yang 2012]
- heptaldehyde + NADPH <=> ? (relative activity: 26% (reference substrate: 3,4-dimethoxybenzaldehyde)); Phanerodontia chrysosporium [Yang 2012]
- heptanal + NADPH + H+ <=> heptanol + NADP+; Phanerodontia chrysosporium, Saccharomyces cerevisiae, Saccharomyces cerevisiae BY4741, Saccharomyces cerevisiae ATCC 204508 [Yang 2018]
- hexanal + NADPH + H+ <=> hexanol + NADP+; Phanerodontia chrysosporium, Saccharomyces cerevisiae, Saccharomyces cerevisiae BY4741, Saccharomyces cerevisiae ATCC 204508 [Yang 2018]
- hexanal + NADPH <=> hexanol + NADP+ (relative activity: 47% (reference substrate: 3,4-dimethoxybenzaldehyde)); Phanerodontia chrysosporium [Yang 2012]
- m-bromobenzaldehyde + NADPH + H+ <=> m-bromobenzyl alcohol + NADP+; Solanum tuberosum [Davies 1973]
- m-chlorobenzaldehyde + NADPH + H+ <=> m-chlorobenzyl alcohol + NADP+; Solanum tuberosum [Davies 1973]
- m-fluorobenzaldehyde + NADPH + H+ <=> m-fluorobenzyl alcohol + NADP+; Solanum tuberosum [Davies 1973]
- m-hydroxybenzaldehyde + NADPH + H+ <=> m-hydroxybenzyl alcohol + NADP+; Solanum tuberosum [Davies 1973]
- m-nitrobenzaldehyde + NADPH <=> m-nitrobenzyl alcohol + NADP+; Solanum tuberosum [Davies 1973]
- n-butanol + NADP+ <=> n-butanal + NADPH; Neurospora crassa [Gross 1969]
- n-pentanol + NADP+ <=> n-pentanal + NADPH; Neurospora crassa [Gross 1969]
- n-propanol + NADP+ <=> n-propanal + NADPH; Neurospora crassa [Gross 1969]
- nonanal + NADPH <=> nonanol + NADP+ (relative activity: 3% (reference substrate: 3,4-dimethoxybenzaldehyde)); Phanerodontia chrysosporium [Yang 2012]
- o-bromobenzaldehyde + NADPH + H+ <=> o-bromobenzyl alcohol + NADP+; Solanum tuberosum [Davies 1973]
- o-chlorobenzaldehyde + NADPH + H+ <=> o-chlorobenzyl alcohol + NADP+; Solanum tuberosum [Davies 1973]
- o-fluorobenzaldehyde + NADPH + H+ <=> o-fluorobenzyl alcohol + NADP+; Solanum tuberosum [Davies 1973]
- octanal + NADPH <=> octanol + NADP+ (relative activity: 37% (reference substrate: 3,4-dimethoxybenzaldehyde)); Phanerodontia chrysosporium [Yang 2012]
- p-aminobenzyl alcohol + NADP+ <=> p-aminobenzaldehyd + NADPH; Mycobacterium tuberculosis [Sloane 1973]
- p-bromobenzaldehyde + NADPH + H+ <=> p-bromobenzyl alcohol + NADP+; Solanum tuberosum [Davies 1973]
- p-chlorobenzaldehyde + NADPH + H+ <=> p-chlorobenzyl alcohol + NADP+; Solanum tuberosum [Davies 1973]
- p-fluorobenzaldehyde + NADPH + H+ <=> p-fluorobenzyl alcohol + NADP+; Solanum tuberosum [Davies 1973]
- p-hydroxybenzaldehyde + NADPH + H+ <=> p-hydroxybenzyl alcohol + NADP+; Solanum tuberosum [Davies 1973]
- p-methylbenzaldehyde + NADPH <=> p-methylbenzyl alcohol + NADP+; Solanum tuberosum [Davies 1973]
- pentanal + NADPH <=> pentanol + NADP+ (relative activity: 8% (reference substrate: 3,4-dimethoxybenzaldehyde)); Phanerodontia chrysosporium [Yang 2012]
- phenylacetaldehyde + NADPH + H+ -> phenylethanol + NADP+; Phanerodontia chrysosporium [Muheim 1991]
- phenylacetaldehyde + NADPH <=> phenylethanol + NADP+ (relative activity: 109 (reference substrate: 3,4-dimethoxybenzaldehyde)); Phanerodontia chrysosporium [Yang 2012]
- rac-4-methyl-2-pentanol + NADPH + H+ -> ?; Cupriavidus necator [Magomedova 2016]
- rac-butan-2,3-diol + NADPH + H+ -> ?; Cupriavidus necator [Magomedova 2016]
- salicyl alcohol + NADP+ <=> p-hydroxybenzaldehyde + NADPH (i.e. p-hydroxybenzyl alcohol); Neurospora crassa [Gross 1969]
- sinapyl alcohol + NADP+ -> sinapyl aldehyde + NADPH + H+; Saccharum officinarum [Alarcon 2019]
- trans-4-phenyl-3-buten-2-one + NADPH + H+ <=> ?; Yokenella sp. WZY002 [Ying 2014]
- trans-cinnamaldehyde + NADPH <=> ? (relative activity: 39% (reference substrate: 3,4-dimethoxybenzaldehyde)); Phanerodontia chrysosporium [Yang 2012]
- vanillin + NADPH + H+ <=> vanillic alcohol + NADP+; Yokenella sp. WZY002 [Ying 2014]
- veratraldehyde + NADPH + H+ <=> 3,4-dimethoxybenzyl alcohol + NADP+; Taiwanofungus camphoratus [Ken 2014]
- veratryl alcohol + NADP+ <=> veratraldehyde + NADPH (i.e. 3,4-dimethoxybenzyl alcohol); Neurospora crassa [Gross 1969]

Cofactors:
- no activity with NADH; Saccharomyces cerevisiae [Yang 2018]
- the enzyme is active with NADPH and NADH; Phanerodontia chrysosporium [Yang 2018]
- NAD+ (enzyme utizilizes either NAD+ or NADP+ in the oxidation); Mycobacterium tuberculosis [Sloane 1973]
- NAD+ (oxidation of benzyl alcohol at pH 9.6 is NAD+-dependent); Taiwanofungus camphoratus [Ken 2014]
- NADH; Phanerodontia chrysosporium [Yang 2018]
- NADP+; Solanum tuberosum, Neurospora crassa, Brassica napus subsp. rapifera, Picea abies, Yokenella sp. WZY002, Taiwanofungus camphoratus, Cupriavidus necator, Lolium perenne, Saccharum officinarum, Saccharomyces cerevisiae [Davies 1973, Gross 1969, Rhodes 1975, Mansell 1976, Ying 2014, Ken 2014, Magomedova 2016, Kovi 2016, Alarcon 2019, Yang 2018]
- NADP+ (enzyme utizilizes either NAD+ or NADP+ in the oxidation); Mycobacterium tuberculosis [Sloane 1973]
- NADPH; Solanum tuberosum, Brassica napus subsp. rapifera, Picea abies, Mycobacterium tuberculosis, Yokenella sp. WZY002, Saccharomyces cerevisiae [Davies 1973, Rhodes 1975, Mansell 1976, Sloane 1973, Ying 2014, Yang 2018]
- NADPH (needs NADPH as cofactor, with NADH the reaction is less than 1% of the rate with NADPH); Neurospora crassa [Gross 1969]
- NADPH (preferred cofactor); Cupriavidus necator, Phanerodontia chrysosporium [Magomedova 2016, Yang 2018]
- NADPH (reduction of benzaldehyde at pH 6.0 is NADPH-dependent); Taiwanofungus camphoratus [Ken 2014]
- NADPH (strict requirement for NADPH, with NADH only 1% of the reduction rate obtained with NADPH achieved); Phanerodontia chrysosporium [Muheim 1991]

Metals and ions:
- Ca2+, Na+, Mg2+, Mn2+, and K+ have no significant effect on the enzyme activity; Yokenella sp. WZY002 [Ying 2014]
- Ba2+ (113% activity at 1 mM); Yokenella sp. WZY002 [Ying 2014]
- Mg2+; Nocardia asteroides [Kato 1990]
- Zn2+ (dependent on); Yokenella sp. WZY002 [Ying 2014]

Activators (+):
- acetone (125% activity at 20% (v/v) acetone); Yokenella sp. WZY002 [Ying 2014]
- dithiothreitol (123% activity at 1 mM); Yokenella sp. WZY002 [Ying 2014]
- EDTA (110% activity at 1 mM); Yokenella sp. WZY002 [Ying 2014]

Inhibitors (-):
- 1,10-phenanthroline; Mycobacterium tuberculosis [Sloane 1973]
- 3,4-dimethoxybenzaldehyde; Phanerodontia chrysosporium [Yang 2012]
- 3,4-dimethoxybenzyl alcohol; Phanerodontia chrysosporium [Yang 2012]
- 3,5-dimethoxybenzaldehyde; Phanerodontia chrysosporium [Yang 2012]
- 3-hydroxy-4-methoxy-benzaldehyde; Phanerodontia chrysosporium [Yang 2012]
- 4-hydroxy-3-methoxybenzaldehyde; Phanerodontia chrysosporium [Yang 2012]
- 5,5'-dithio-bis(2-nitrobenzoic acid); Phanerodontia chrysosporium [Muheim 1991]
- 5-(hydroxymethyl)-2-furaldehyde; Phanerodontia chrysosporium [Yang 2012]
- Ag+ (complete inhibition at 1 mM); Yokenella sp. WZY002 [Ying 2014]
- AgNO3 (1 mM); Dasypyrum villosum, Elymus repens, Secale cereale, Secale montanum, Secale sylvestre, Triticale turgidocereale, Triticum monococcum subsp. aegilopoides, Triticum turgidum [Jaaska 1984]
- Al3+ (13.5% inhibition at 1 mM); Yokenella sp. WZY002 [Ying 2014]
- Barbiturate; Phanerodontia chrysosporium [Muheim 1991]
- benzaldehyde; Phanerodontia chrysosporium [Yang 2012]
- Co2+ (80.5% inhibition at 1 mM); Yokenella sp. WZY002 [Ying 2014]
- coniferyl alcohol (inhibited by an excess of the substrate from 0.017 mM); Saccharum officinarum [Alarcon 2019]
- Cu2+ (complete inhibition at 1 mM); Yokenella sp. WZY002 [Ying 2014]
- dicoumarol; Phanerodontia chrysosporium [Muheim 1991]
- diphenyl hydantoin; Phanerodontia chrysosporium [Muheim 1991]
- Fe2+ (39.7% inhibition at 1 mM); Yokenella sp. WZY002 [Ying 2014]
- iodoacetate (94.5% residual activity at 10 mM); Yokenella sp. WZY002 [Ying 2014]
- Iodosobenzoate; Neurospora crassa [Gross 1969]
- p-chloromercuribenzoate; Neurospora crassa, Mycobacterium tuberculosis [Gross 1969, Sloane 1973]
- p-chloromercuribenzoate (2 mM); Dasypyrum villosum, Elymus repens, Secale cereale, Secale montanum, Secale sylvestre, Triticale turgidocereale, Triticum monococcum subsp. aegilopoides, Triticum turgidum [Jaaska 1984]
- quercetin; Phanerodontia chrysosporium [Muheim 1991]
- trans-cinnamaldehyde; Phanerodontia chrysosporium [Yang 2012]
- Zn2+ (99.5% inhibition at 1 mM); Yokenella sp. WZY002 [Ying 2014]

Ki:
- 136 mM for 5-(hydroxymethyl)-2-furaldehyde (pH 6.1, 30°C); Phanerodontia chrysosporium [Yang 2012]
- 165 mM for 3,4-dimethoxybenzyl alcohol (pH 6.1, 30°C); Phanerodontia chrysosporium [Yang 2012]
- 2.1 mM for 3,5-dimethoxybenzaldehyde (pH 6.1, 30°C); Phanerodontia chrysosporium [Yang 2012]
- 2.3 mM for 3-hydroxy-4-methoxy-benzaldehyde (pH 6.1, 30°C); Phanerodontia chrysosporium [Yang 2012]
- 3.4 mM for 3,4-dimethoxybenzaldehyde (pH 6.1, 30°C); Phanerodontia chrysosporium [Yang 2012]
- 3.5 mM for trans-cinnamaldehyde (pH 6.1, 30°C); Phanerodontia chrysosporium [Yang 2012]
- 5.1 mM for 4-hydroxy-3-methoxybenzaldehyde (pH 6.1, 30°C); Phanerodontia chrysosporium [Yang 2012]
- 81 mM for benzaldehyde (pH 6.1, 30°C); Phanerodontia chrysosporium [Yang 2012]

KM:
- 0.00178 mM for sinapyl alcohol (25°C, pH 7.9); Saccharum officinarum [Alarcon 2019]
- 0.0026 mM for NADH; Brassica napus subsp. rapifera [Rhodes 1975]
- 0.00303 mM for coniferyl alcohol (25°C, pH 7.9); Saccharum officinarum [Alarcon 2019]
- 0.012 mM for 3,4-dimethoxybenzaldehyde (pH 6.1, 30°C); Phanerodontia chrysosporium [Yang 2012]
- 0.012 mM for 3,4-dimethoxybenzaldehyde (pH 6.1, temperature not specified in the publication); Phanerodontia chrysosporium [Yang 2018]
- 0.017 mM for NADPH; Solanum tuberosum [Davies 1973]
- 0.022 mM for 3,5-dimethoxybenzaldehyde (pH 6.1, 30°C); Phanerodontia chrysosporium [Yang 2012]
- 0.024 mM for NADP+; Neurospora crassa [Gross 1969]
- 0.038 mM for NADP+ (pH 6.1, 30°C); Phanerodontia chrysosporium [Yang 2012]
- 0.039 mM for NADPH (pH 6.1, 30°C); Phanerodontia chrysosporium [Yang 2012]
- 0.04 mM for 4-nitrobenzaldehyde; Solanum tuberosum [Davies 1973]
- 0.04 mM for p-aminobenzyl alcohol; Mycobacterium tuberculosis [Sloane 1973]
- 0.05 mM for 2-nitrobenzaldehyde; Solanum tuberosum [Davies 1973]
- 0.051 mM for NADP+ (wild-type, pH 8.3, 30°C); Ralstonia sp. [Lerchner 2013]
- 0.057 mM for benzyl alcohol; Mycobacterium tuberculosis [Sloane 1973]
- 0.09 mM for 4-methoxybenzaldehyde (pH 6.1, 30°C); Phanerodontia chrysosporium [Yang 2012]
- 0.09 mM for p-Hydroxybenzaldehyde; Solanum tuberosum [Davies 1973]
- 0.1 mM for m-chlorobenzaldehyde; Solanum tuberosum [Davies 1973]
- 0.1 mM for NADPH; Brassica napus subsp. rapifera [Rhodes 1975]
- 0.1 mM for NADPH (aldehyde reduction); Neurospora crassa [Gross 1969]
- 0.14 mM for coniferyl aldehyde; Brassica napus subsp. rapifera [Rhodes 1975]
- 0.16 mM for m-bromobenzaldehyde; Solanum tuberosum [Davies 1973]
- 0.18 mM for NADP+; Solanum tuberosum [Davies 1973]
- 0.2 mM for o-chlorobenzaldehyde; Solanum tuberosum [Davies 1973]
- 0.21 mM for m-nitrobenzaldehyde; Solanum tuberosum [Davies 1973]
- 0.22 mM for cinnamic aldehyde; Solanum tuberosum [Davies 1973]
- 0.22 mM for NADH (pH 6.1, 30°C); Phanerodontia chrysosporium [Yang 2012]
- 0.22 mM for p-bromobenzaldehyde; Solanum tuberosum [Davies 1973]
- 0.25 mM for o-bromobenzaldehyde; Solanum tuberosum [Davies 1973]
- 0.25 mM for veratraldehyde (at pH 6.0 temperature not specified in the publication); Taiwanofungus camphoratus [Ken 2014]
- 0.26 mM for p-fluorobenzaldehyde; Solanum tuberosum [Davies 1973]
- 0.27 mM for 5-(hydroxymethyl)-2-furaldehyde (pH 6.1, 30°C); Phanerodontia chrysosporium [Yang 2012]
- 0.27 mM for o-fluorobenzaldehyde; Solanum tuberosum [Davies 1973]
- 0.28 mM for NADP+ (mutant N15G/G37D/R38V/R39S, pH 8.3, 30°C); Ralstonia sp. [Lerchner 2013]
- 0.3 mM for p-methylbenzaldehyde; Solanum tuberosum [Davies 1973]
- 0.34 mM for benzaldehyde; Solanum tuberosum [Davies 1973]
- 0.34 mM for p-chlorobenzaldehyde; Solanum tuberosum [Davies 1973]
- 0.37 mM for 3,4-dimethoxybenzyl alcohol (pH 6.1, 30°C); Phanerodontia chrysosporium [Yang 2012]
- 0.4 mM for benzaldehyde (at pH 6.5 and 65°C); Yokenella sp. WZY002 [Ying 2014]
- 0.42 mM for m-fluorobenzaldehyde; Solanum tuberosum [Davies 1973]
- 0.5 mM for 4-methoxybenzaldehyde; Neurospora crassa [Gross 1969]
- 0.53 mM for phenylacetaldehyde (pH 6.1, 30°C); Phanerodontia chrysosporium [Yang 2012]
- 0.55 mM for 3-phenylpropionaldehyde; Solanum tuberosum [Davies 1973]
- 0.55 mM for coniferyl alcohol; Brassica napus subsp. rapifera [Rhodes 1975]
- 0.6 mM for NADP+ (with crotonaldehyde as cosubstrate, at pH 8.0 and 55°C); Yokenella sp. WZY002 [Ying 2014]
- 0.7 mM for NADP+ (with crotyl alcohol as cosubstrate, at pH 8.0 and 55°C); Yokenella sp. WZY002 [Ying 2014]
- 0.8 mM for NAD+ (mutant N15G/G37D/R38V/R39S/A86N/S88A, pH 8.3, 30°C); Ralstonia sp. [Lerchner 2013]
- 1.1 mM for m-hydroxybenzaldehyde; Solanum tuberosum [Davies 1973]
- 1.1 mM for NAD+ (mutant N15G/G37D/R38V/R39S, pH 8.3, 30°C); Ralstonia sp. [Lerchner 2013]
- 1.2 mM for (S)-1-phenylethanol (mutant G37D, pH 8.3, 30°C); Ralstonia sp. [Lerchner 2013]
- 1.4 mM for 3-hydroxy-4-methoxy-benzaldehyde (pH 6.1, 30°C); Phanerodontia chrysosporium [Yang 2012]
- 1.4 mM for 4-Hydroxy-3-methoxy-benzaldehyde (pH 6.1, 30°C); Phanerodontia chrysosporium [Yang 2012]
- 1.7 mM for 4-methoxybenzyl alcohol; Neurospora crassa [Gross 1969]
- 1.7 mM for acetaldehyde; Neurospora crassa [Gross 1969]
- 1.7 mM for benzaldehyde (pH 6.1, 30°C); Phanerodontia chrysosporium [Yang 2012]
- 1.7 mM for benzaldehyde (pH 6.1, temperature not specified in the publication); Phanerodontia chrysosporium [Yang 2018]
- 14 mM for benzyl alcohol (at pH 6.5 and 65°C); Yokenella sp. WZY002 [Ying 2014]
- 17.6 mM for (S)-1-phenylethanol (mutant N15G/G37D/R38V/R39S/A86N/S88A, pH 8.3, 30°C); Ralstonia sp. [Lerchner 2013]
- 2.3 mM for NAD+ (mutant G37D, pH 8.3, 30°C); Ralstonia sp. [Lerchner 2013]
- 2.3 mM for NADP+ (mutant G37D, pH 8.3, 30°C); Ralstonia sp. [Lerchner 2013]
- 25 mM for 4-hydroxy-3-methoxy-benzyl alcohol (pH 6.1, 30°C); Phanerodontia chrysosporium [Yang 2012]
- 3.1 mM for NAD+ (wild-type, pH 8.3, 30°C); Ralstonia sp. [Lerchner 2013]
- 3.3 mM for crotonaldehyde (at pH 8.0 and 55°C); Yokenella sp. WZY002 [Ying 2014]
- 3.4 mM for cinnamaldehyde (pH 6.1, temperature not specified in the publication); Phanerodontia chrysosporium [Yang 2018]
- 3.4 mM for trans-cinnamaldehyde (pH 6.1, 30°C); Phanerodontia chrysosporium [Yang 2012]
- 4.35 mM for benzyl alcohol; Solanum tuberosum [Davies 1973]
- 5.5 mM for (R)-1-phenylethanol (wild-type, pH 8.3, 30°C); Ralstonia sp. [Lerchner 2013]
- 7.1 mM for (S)-2-octanol (isoform SDR B3, at pH 10.0 and 40°C); Cupriavidus necator [Magomedova 2016]
- 7.7 mM for (S)-2-octanol (isoform SDR A5, at pH 10.0 and 40°C); Cupriavidus necator [Magomedova 2016]
- 8.3 mM for (S)-1-phenylethanol (mutant N15G/G37D/R38V/R39S, pH 8.3, 30°C); Ralstonia sp. [Lerchner 2013]
- 9.1 mM for crotonyl alcohol (at pH 8.0 and 55°C); Yokenella sp. WZY002 [Ying 2014]
- 9.9 mM for (S)-1-phenylethanol (wild-type, pH 8.3, 30°C); Ralstonia sp. [Lerchner 2013]

Enzyme: EC 1.1.1.91: aryl-alcohol dehydrogenase (NADP+).
Synonyms: AAD, AAD1, AAD14, Aad14p, Aad1p, AAD4, Aad4p, ADH, aryl alcohol dehydrogenase (nicotinamide adenine dinucleotide phosphate) coniferyl alcohol dehydrogenase, aryl-alcohol dehydrogenase, coniferyl alcohol dehydrogenase, NADPH-linked benzaldehyde reductase, PcAad1p, ScAad14p protein, ScAad4p protein, SDR A5, SDR B3, short-chain dehydrogenase/reductase
KEGG pathways: Biosynthesis of secondary metabolites; Butanoate metabolism; Glycolysis / Gluconeogenesis; Microbial metabolism in diverse environments; Phenylpropanoid biosynthesis; Pyruvate metabolism
BRENDA pathways: phenylpropanoid biosynthesis
MetaCyc pathways: capsiconiate biosynthesis; phenylethanol biosynthesis; phenylpropanoid biosynthesis; pyruvate fermentation to butanol I
Protein:
- Dasypyrum villosum, Secale montanum, Secale sylvestre, Triticale turgidocereale, Triticum turgidum, Solanum tuberosum, Neurospora crassa, Picea abies, Phanerodontia chrysosporium, Pleurotus pulmonarius, Cupriavidus necator, Cupriavidus necator H16 / ATCC 23440 / NCIB 10442 / S-10-1, Lolium perenne [Jaaska 1984, Davies 1973, Gross 1969, Mansell 1976, Muheim 1991, Gutierrez 1994, Yang 2012, Magomedova 2016, Kovi 2016, Yang 2018]
- American Type Culture Collection No.607; Mycobacterium tuberculosis [Sloane 1973]
- JCM3016; Nocardia asteroides, Nocardia asteroides JCM 3016 [Kato 1990]
- alfalfa; Medicago sativa [Dalkin 1990]
- cultivar My 55-14; Saccharum officinarum [Alarcon 2019]
- rye; Secale cereale [Jaaska 1984]
- swede; Brassica napus subsp. rapifera [Rhodes 1975]
- tomato; Solanum lycopersicum [Rhodes 1977]
- wheat; Triticum monococcum subsp. aegilopoides [Jaaska 1984]
- wheatgrass; Elymus repens [Jaaska 1984]
- AAD14 (P42884), AAD4 (Q07747); Saccharomyces cerevisiae, Saccharomyces cerevisiae ATCC 204508, Saccharomyces cerevisiae BY4741 [Yang 2018]
- C0IR58; Ralstonia sp., Ralstonia sp. DSM Z 6428 [Lerchner 2013]
- V9HZX4; Taiwanofungus camphoratus [Ken 2014]
- W6CX26; Yokenella sp. WZY002 [Ying 2014]

References:
[Kato 1990] Kato, N.; Konishi, H.; Masuda, M.; Joung, E.H.; Shimao, M.; Sakazawa, C. Reductive transformation of benzoate by Nocardia asteroides and hormoconis resinae (1990), J. Ferment. Bioeng., 69, 220-223.
[Dalkin 1990] Dalkin, K.; Edwards, R.; Edington, B.; Dixon, R.A. Stress responses in alfalfa (Medicago sativa L.). I. Induction of phenylpropanoid biosynthesis and hydrolytic enzymes in elicitor-treated cell suspension cultures (1990), Plant Physiol., 92, 440-446.
[Jaaska 1984] Jaaska, V.; Jaaska, V. Isoenzymes of aromatic alcohol dehydrogenase in rye and triticale (1984), Biochem. Physiol. Pflanz., 179, 21-30.
[Davies 1973] Davies, D.D.; Ugochukwu, E.N.; Patil, K.D.; Towers, G.H.N. Aromatic alcohol dehydrogenase from potato tubers (1973), Phytochemistry, 12, 531-536.
[Gross 1969] Gross, G.G.; Zenk, M.H. Reduction of aromatic acids to aldehydes and alcohols in the cell-free system. 2. Purification and properties of aryl-alcohol: NADP-oxidoreductase from Neurospora crassa (1969), Eur. J. Biochem., 8, 420-425.
[Rhodes 1975] Rhodes, Michael J.C.; Wooltorton, Leonard S.C. Enzymes involved in the reduction of ferulic acid to coniferyl alcohol during the aging of disks of swede root tissue (1975), Phytochemistry, 14, 1235-1240.
[Rhodes 1977] Rhodes, Michael J.C.; Wooltorton, Leonard S.C. Changes in the activity of enzymes of phenylpropanoid metabolism in tomatoes stored at low temperatures (1977), Phytochemistry, 16, 655-659.
[Mansell 1976] Mansell, Richard L.; Barbel, Gareth R.; Zenk, Meinhart H. Multiple forms and specificity of coniferyl alcohol dehydrogenase from cambial regions of higher plants (1976), Phytochemistry, 15, 1849-1853.
[Sloane 1973] Sloane, N.H. Metabolites of p-aminobenzoic acid. 5. Isolation and properties of p-aminobenzyl alcohol dehydrogenase (1973), Biochim. Biophys. Acta, 327, 11-19.
[Muheim 1991] Muheim, A.; Waldner, R.; Sanglard, D.; Reiser, J.; Schoemaker, H.E.; Leisola, M.S. Purification and properties of an aryl-alcohol dehydrogenase from the white-rot fungus Phanerochaete chrysosporium (1991), Eur. J. Biochem., 195, 369-375.
[Gutierrez 1994] Gutierrez, A.; Caramelo, L.; Prieto, A.; Martinez, M.J.; Martinez, A.T. Anisaldehyde production and aryl-alcohol oxidase and dehydrogenase activities in ligninolytic fungi of the genus Pleurotus (1994), Appl. Environ. Microbiol., 60, 1783-1788.
[Yang 2012] Yang, D.D.; Francois, J.M.; de Billerbeck, G.M. Cloning, expression and characterization of an aryl-alcohol dehydrogenase from the white-rot fungus Phanerochaete chrysosporium strain BKM-F-1767 (2012), BMC Microbiol., 12, 126.
[Ying 2014] Ying, X.; Wang, Y.; Xiong, B.; Wu, T.; Xie, L.; Yu, M.; Wang, Z. Characterization of an allylic/benzyl alcohol dehydrogenase from Yokenella sp. strain WZY002, an organism potentially useful for the synthesis of alpha,beta-unsaturated alcohols from allylic aldehydes and ketones (2014), Appl. Environ. Microbiol., 80, 2399-2409.
[Lerchner 2013] Lerchner, A.; Jarasch, A.; Meining, W.; Schiefner, A.; Skerra, A. Crystallographic analysis and structure-guided engineering of NADPH-dependent Ralstonia sp. alcohol dehydrogenase toward NADH cosubstrate specificity (2013), Biotechnol. Bioeng., 110, 2803-2814.
[Ken 2014] Ken, C.; Chang, C.; Wen, L.; Huang, J.; Lin, C. Biochemical characterization of a functional recombinant aryl-alcohol dehydrogenase from Taiwanofungus camphorata (2014), Bot. Stud., 55, 14.
[Magomedova 2016] Magomedova, Z.; Grecu, A.; Sensen, C.W.; Schwab, H.; Heidinger, P. Characterization of two novel alcohol short-chain dehydrogenases/reductases from Ralstonia eutropha H16 capable of stereoselective conversion of bulky substrates (2016), J. Biotechnol., 221, 78-90.
[Kovi 2016] Kovi, M.R.; Abdelhalim, M.; Kunapareddy, A.; Ergon, A.; Tronsmo, A.M.; Brurberg, M.B.; Hofgaard, I.S.; Asp, T.; Rognli, O.A. Global transcriptome changes in perennial ryegrass during early infection by pink snow mould (2016), Sci. Rep., 6, 28702.
[Alarcon 2019] Alarcon, B.; de Armas, R.; Vicente, C.; Legaz, M. Inhibition by substrates of a coniferyl alcohol dehydrogenase purified from sugarcane stalks (2019), Curr. Enzyme Inhib., 15, 206-214 .
[Yang 2018] Yang, D.D.; de Billerbeck, G.M.; Zhang, J.J.; Rosenzweig, F.; Francois, J.M. Deciphering the origin, evolution, and physiological function of the subtelomeric aryl-alcohol dehydrogenase gene family in the yeast Saccharomyces cerevisiae (2018), Appl. Environ. Microbiol., 84, e01553-17 .